# Atypical Ductal Breast Hyperplasia
Organism: Homo sapiens
Source: DisGeNet, disease

Members (5):
1. CA9, HIF1A, LDHB, SLC2A1, STAT5A